A compound

## Properties
Formula: C17H21NO4
Exact mass: 303.1471
Mol weight: 303.35

## Reactions
(6S)-Hydroxyhyoscyamine + 2-Oxoglutarate + Oxygen <=> this compound + Succinate + CO2 + H2O (R03737, EC 1.14.20.13)

## Pathways
Tropane, piperidine and pyridine alkaloid biosynthesis (map00960)
Biosynthesis of alkaloids derived from ornithine, lysine and nicotinic acid (map01064)
Metabolic pathways (map01100)
Biosynthesis of secondary metabolites (map01110)

## Classification
Phytochemical compounds > Alkaloids > Alkaloids derived from ornithine > Tropane alkaloids
Natural toxins > Phytotoxins > Alkaloids > Tropan alkaloids
Secondary metabolites in pathway maps [br08011.html] > Biosynthetic pathways and modules of secondary metabolites

The compound described above: Scopolamine
KEGG compound C01851
Also called: (-)-Hyoscine

## Comment
Same as: D00138

## Cross-references
CAS: 51-34-3
PubChem: 4968
ChEBI: 16794 182414
KNApSAcK: C00002292
PDB-CCD: OW0[PDBj]
NIKKAJI: J47.151H
